Foam cell formation
Key event 1442, AOP-Wiki

Level of organisation: Organ
Upstream events: Activation, Macrophages; Increased, LDL uptake

Part of:
- Activation of reactive oxygen species leading the atherosclerosis (AOP 462, as key event)